# frescolat ML
Type: synthetic organic

Targets:
TRPM8 [Trpm8] (activator, full agonist, selective; pEC50 3.8; rat; PMID 14757700, 20816009)
TRPM8 [Trpm8] (activator, partial agonist; pEC50 5.5; mouse; PMID 14757700)